chromium (D-Phenylalanine)3
Mus musculus, Comparative Toxicogenomics Database, MeSH C512471

Chromium (D-Phenylalanine)3 results in decreased expression of protein modified form:
- Eif2ak3, Eif2s1, Irs1, Jun (PMID 18388893)
